Possible Homo sapiens genes, matched automatically to the figure's text: TAS1R3, CLEC16A, CPEB2, TENM1, PLCL2, NWD2, MIR205, OSTF1, APP, KIAA1217, RUNX2, SHOX2, HIVEP3, COL11A1, PRR12, WNT6, OGN, GTF3C6, SLC25A36, HSBP1, ATP6AP1, ACAN, ASGR1, ASGR2, ATRN, ATRNL1, BCAN, CD207, CD209, CD248, CD302, CD69, CD72, CD93, CHODL, CLEC10A, CLEC11A, CLEC12A, CLEC12B, CLEC14A, CLEC17A, CLEC18A, CLEC18B, CLEC18C, CLEC19A, CLEC1A, CLEC1B, CLEC20A, CLEC2A, CLEC2B, CLEC2D, CLEC2L, CLEC3A, CLEC3B, CLEC4A, CLEC4C, CLEC4D, CLEC4E, CLEC4F, CLEC4G, CLEC5A, CLEC6A, CLEC7A, CLEC9A, COLEC10, COLEC11, COLEC12, DGCR2, FCER2, FREM1, KLRB1, KLRC1, KLRC2, KLRC3, KLRD1, KLRF1, KLRF2, KLRG1, KLRG2, KLRK1, LAYN, LY75, NCAN, OLR1, PKD1, PKD1L2, PKD1L3, PLA2R1, PRG2, PRG3, REG1A, REG1B, REG3A, REG3G, REG4, SFTPA1, SFTPA2, SFTPD, THBD, VCAN, MRC1, MRC2, SELE, SELL, SELP, AKT1, AKT2, AKT3, CEACAM4, CEACAM6, MAEA

Caption: Network built up with the genes included in the endodermal carcinogenic gene signature (ECGS) derived from ToxoFunctions identified by Ingenuity Pathway Analysis (IPA) analyses. The differentially regulated genes (grey nodes) mapped to pathway annotations derived from literature and gene ontology using Ingenuity Pathway Analysis (IPA)). The solid lines connecting molecules represents a direct relation and dotted lines an indirect relation. IPA constructs networks that optimize for both interconnectivity and number of Focus Genes (the grey nodes) under the constraint of a maximal network size. White nodes are added by the algorithm to build a highly connected molecular network between Focus Genes.
Paper: A Toxicogenomic Approach Reveals a Novel Gene Regulatory Network Active in In Vitro and In Vivo Models of Thyroid Carcinogenesis. Carla Reale, et al. Int J Environ Res Public Health. 2019 Jan;16(1):122. PMC6338918, F1a
Pathway figure: Toxicogenomic Approach Reveals a Novel Gene Regulatory Network Active in In Vitro and In Vivo Models of Thyroid Carcinogenesis
